oxatomide
Rattus norvegicus, Comparative Toxicogenomics Database, MeSH C015408

Oxatomide affects the secretion of protein:
- Hexb (PMID 7655991)
